# (GalNAc)1 (GlcNAc)3 (Man)5 (S)1 (Asn)1
KEGG glycan G11992

Properties:
Mass: 1703.6 (Asn)
Composition: (GalNAc)1 (GlcNAc)3 (Man)5 (S)1 (Asn)1

Cross-references:
CCSD
GlyTouCan: G08009LH
JCGGDB: JCGG-STR000605
